Inhibition of T cell receptor signaling by LAG3 following binding to FGL1 and ubiquitination by CBLB (Human).
GO-CAM causal activity model. Organism: Homo sapiens.
Gene products: CBLB, CD247, CD3D, CD3E, CD3G, CD4, FGL1, LAG3, LCK, TRAC, TRB, ZAP70

Activities in causal order:
1. receptor ligand activity, enabled by FGL1 [direct assay: PMID 40101708]
   input: LAG3 [PMID 40101708]
   occurs in: plasma membrane (part of professional antigen presenting cell) [PMID 40101708]
   part of: negative regulation of T cell receptor signaling pathway (part of negative regulation of T cell activation) [PMID 40101708]
   provides input for step 2 (CBLB ubiquitin protein ligase activity) [direct assay: PMID 40101708]

2. ubiquitin protein ligase activity, enabled by CBLB [direct assay: PMID 40101708]
   input: LAG3 [PMID 40101708]
   occurs in: plasma membrane (part of CD4-positive, alpha-beta T cell) [PMID 40101708]
   part of: protein K63-linked ubiquitination (part of protein stabilization (part of negative regulation of T cell receptor signaling pathway)) [PMID 40101708]
   directly positively regulates (+) step 3 (LAG3 transmembrane signaling receptor activity) [direct assay: PMID 40101708]

3. transmembrane signaling receptor activity, enabled by LAG3 [direct assay: PMID 40101708, PMID 40592325]
   input: CD3E [PMID 40592325]
   occurs in: plasma membrane (part of CD4-positive, alpha-beta T cell) [PMID 35761082]
   part of: negative regulation of T cell receptor signaling pathway (part of negative regulation of T cell activation) [PMID 40101708, PMID 40592325]
   directly negatively regulates (-) step 8 (CD3E protein-macromolecule adaptor activity) [direct assay: PMID 40101708, PMID 40592325]

4. peptide antigen binding, enabled by MHC class II protein complex [direct assay: PMID 21502329]
   occurs in: plasma membrane (part of professional antigen presenting cell) [PMID 18305173]
   part of: antigen processing and presentation of exogenous peptide antigen via MHC class II [PMID 32341563]
   directly positively regulates (+) step 5 (alpha-beta T cell receptor complex MHC class II receptor activity) [direct assay: PMID 21502329]

5. MHC class II receptor activity, enabled by alpha-beta T cell receptor complex (made of CD247, CD3D, CD3E, CD3G, TRAC, TRB) [direct assay: PMID 1323144]
   occurs in: plasma membrane (part of T cell) [PMID 11390434]
   part of: T cell receptor signaling pathway [PMID 1323144]
   directly positively regulates (+) step 6 (CD4 coreceptor activity) [direct assay: PMID 1323144]

6. coreceptor activity, enabled by CD4 [direct assay: PMID 2823150]
   input: LCK [PMID 12517957]
   occurs in: plasma membrane (part of CD4-positive, alpha-beta T cell) [PMID 19333378, PMID 2823150]
   part of: T cell receptor signaling pathway [PMID 2823150]
   directly positively regulates (+) step 7 (LCK protein tyrosine kinase activity) [direct assay: PMID 2823150]

7. protein tyrosine kinase activity, enabled by LCK [direct assay: PMID 2470098]
   input: CD3E [PMID 2470098]
   occurs in: plasma membrane (part of CD4-positive, alpha-beta T cell) [PMID 12218089]
   part of: T cell receptor signaling pathway [PMID 2470098]
   directly positively regulates (+) step 8 (CD3E protein-macromolecule adaptor activity) [direct assay: PMID 2470098]

8. protein-macromolecule adaptor activity, enabled by CD3E [direct assay: PMID 40592325]
   input: ZAP70 [PMID 40592325]
   occurs in: plasma membrane (part of CD4-positive, alpha-beta T cell) [PMID 38614099]
   part of: T cell receptor signaling pathway [PMID 11368773, PMID 38614099]
   directly positively regulates (+) step 9 (ZAP70 non-membrane spanning protein tyrosine kinase activity) [sequence similarity: GO_REF:0000024]

9. non-membrane spanning protein tyrosine kinase activity, enabled by ZAP70 [direct assay: PMID 12447358]
   occurs in: plasma membrane (part of CD4-positive, alpha-beta T cell) [PMID 9813084]
   part of: T cell receptor signaling pathway [PMID 11368773, PMID 25907557]